NDUFV1 (Homo sapiens): relations recorded in PhosphoSitePlus

NDUFV1 has its phosphorylation controlled by CDK1 [PMID 24746669].